molybdopterin(3-) (Homo sapiens): relations recorded in HumanCyc
Pathway Commons derived these pairs by rule from the database's reactions. Any PMIDs belong to those reactions, and may not test the pair.

molybdopterin(3-) is produced from precursor Z(1-) [PMID 12571226, 12732628].